MNXR154172: reaction in the MetaNetX namespace

Reaction: Acetyl-adenylate + CoA = acetyl-CoA + AMP
Not balanced or not checked.
Compounds:
- Acetyl-adenylate (MNXM1092494; biggM:aad)
- CoA (MNXM727276; chebi:57287), C21H32N7O16P3S, charge -4, SMILES CC(C)(COP(=O)([O-])OP(=O)([O-])OC[C@H]1O[C@@H](N2C=NC3=C2N=CN=C3N)[C@H](O)[C@@H]1OP(=O)([O-])[O-])[C@@H](O)C(=O)NCCC(=O)NCCS
- acetyl-CoA (MNXM1104266; chebi:57288), C23H34N7O17P3S, charge -4, SMILES CC(=O)SCCNC(=O)CCNC(=O)[C@H](O)C(C)(C)COP(=O)([O-])OP(=O)([O-])OC[C@H]1O[C@@H](N2C=NC3=C2N=CN=C3N)[C@H](O)[C@@H]1OP(=O)([O-])[O-]
- AMP (MNXM728294; chebi:456215), C10H12N5O7P, charge -2, SMILES NC1=NC=NC2=C1N=CN2[C@@H]1O[C@H](COP(=O)([O-])[O-])[C@@H](O)[C@H]1O

The same reaction in each source database:
- BiGG AADa: Acetyl-CoA + AMP C10H12N5O7P = Coenzyme A + Acetyl-adenylate
